IL16 signalling
Organism: Homo sapiens
Source: CellChatDB v2

Ligand -> receptor pairs (+ joins subunits):
- IL16 -> CD4 (secreted signaling; KEGG: hsa04060)

Ligand-side genes: IL16 (Pro-interleukin-16)
Receptor genes: CD4 (T-cell surface glycoprotein CD4)